Resacetophenone (cpd02300) in ModelSEED biochemistry

formula C8H8O3, charge 0, mass 152.0; SMILES CC(=O)c1ccc(O)cc1O; InChIKey SULYEHHGGXARJS-UHFFFAOYSA-N

Synonyms: 2',4'-Dihydroxyacetophenone; 2,4-Dihydroxyacetophenone

KEGG C03663

Formed in:
- O2 + 2,3-Bis(4-hydroxyphenyl)-1,2-propanediol => 3 H+ + 4-Hydroxybenzoate + Resacetophenone (rxn04698, EC 1.13.-.-)
Consumed in:
- O2 + Resacetophenone => Formate + 2 H+ + 4-Hydroxybenzoate (rxn00968, EC 1.13.11.41)